m-calpain (m-calpain protease)
Signalling relations curated in SPIKE. Organism: Homo sapiens.
implicated in apoptosis

- Complex with members: CAPNS1, CAPN2